Operon: hrcA to yqeV operon
Species: Bacillus subtilis 168
Database: SubtiWiki

Genes in order:
1. hrcA (BSU_25490): transcriptional repressor
2. grpE (BSU_25480): heat-shock protein
3. dnaK (BSU_25470): class I heat-shock protein (molecular chaperone)
4. dnaJ (BSU_25460): heat-shock protein (activation of DnaK)
5. yqeT (BSU_25450): unknown
6. yqeU (BSU_25440): ribosomal RNA small subunit methyltransferase E
7. yqeV (BSU_25430): tRNA methylthiotransferase

Repressed by: hrcA
Sigma factor: sigA
